Reaction: S-adenosyl-L-homocysteine (MNXM1102167) + tRNA containing 5-[(methylamino)methyl]-2-thiouridylate (MNXM1104921) + H(+) (MNXM1) = S-adenosyl-L-methionine (MNXM1363767) + tRNA containing 5-aminomethyl-2-thiouridine (MNXM740277)
Mass and charge balanced.
Compounds:
- S-adenosyl-L-homocysteine (MNXM1102167; chebi:57856), C14H20N6O5S, charge 0, SMILES NC1=NC=NC2=C1N=CN2[C@@H]1O[C@H](CSCC[C@H]([NH3+])C(=O)[O-])[C@@H](O)[C@H]1O
- tRNA containing 5-[(methylamino)methyl]-2-thiouridylate (MNXM1104921; keggC:C04728), C21H34N3O20P3S*2, charge 0, SMILES [*][C@@H]1O[C@H](COP(=O)(O)O[C@H]2[C@@H](O)[C@H](N3C=C(CNC)C(=O)NC3=S)O[C@@H]2COP(=O)(O)O[C@H]2[C@@H](O)[C@H]([*])O[C@@H]2COP(=O)(O)O)[C@@H](O)[C@H]1O
- H(+) (MNXM1; mnx:PROTON), H, charge 1, SMILES [H+]
- S-adenosyl-L-methionine (MNXM1363767; chebi:59789), C15H23N6O5S, charge 1, SMILES C[S+](CC[C@H]([NH3+])C(=O)[O-])C[C@H]1O[C@@H](N2C=NC3=C2N=CN=C3N)[C@H](O)[C@@H]1O
- tRNA containing 5-aminomethyl-2-thiouridine (MNXM740277; chebi:10656), C20H32N3O20P3S*2, charge 0, SMILES [*][C@@H]1O[C@H](COP(=O)(O)O[C@H]2[C@@H](O)[C@H](N3C=C(CN)C(=O)NC3=S)O[C@@H]2COP(=O)(O)O[C@H]2[C@@H](O)[C@H]([*])O[C@@H]2COP(=O)(O)O)[C@@H](O)[C@H]1O

The same reaction in each source database:
- KEGG: S-Adenosyl-L-methionine + tRNA containing 5-(aminomethyl)-2-thiouridine <=> S-Adenosyl-L-homocysteine + tRNA containing 5-[(methylamino)methyl]-2-thiouridylate

Names: S-adenosyl-L-methionine:tRNA 5-methylaminomethyl-2-thiouridine methyltransferase; S-adenosyl-L-methionine:tRNA (5-methylaminomethyl-2-thiouridylate)-methyltransferase; tRNA 5-(aminomethyl)-2-thiouridylate-methyltransferase
EC numbers: 2.1.1.61 (tRNA 5-(aminomethyl)-2-thiouridylate-methyltransferase)
Source identifiers: KEGG R00601
MetaNetX MNXR146990
